SynGO synapse annotation of Sh3glb2
Organism: Rattus norvegicus
Type: Gene Ontology causal activity model
Rationale: Fig.3: "Endogenous CPG2 and Endogenous EndoB2 Co-localize and Bind Each Other at Synapses" - "Consistent with the role of both proteins in synaptic CME, endogenous EndoB2 and CPG2 co-localized in dendritic spines (Figure 3A)" Fig.5: "CPG2 and EndoB2 Co-localize and Recruit Components of the Endocytic Machinery to F-Actin" - "Triple labeling of V5-EndoB2, clathrin-GFP, and PSD95-tdTomato expressed in cultured neurons, revealed that EndoB2 and clathrin co-localize in the direct vicinity of the postsynaptic density (Figure 5A). Further, CPG2 was found to co-localize with endogenous clathrin in dendritic spines (Figure 5B). These results show that CPG2, clathrin heavy chain, and EndoB2 co-localize at the endocytic zone in postsynaptic compartments.". Experimental description: - "Cortical or hippocampal neurons were prepared from E18 Sprague Dawley rat embryos..." - Species of over-expressed Endophilin-B2 is not stated in the publication. The authors were contacted for additional information (dd 24/3/2018, Elly Nedivi [[e-mail address]]). Answer: " 23 March 2018 19:08 Hi Pim, The cDNA we used for this paper was cloned from rat. Hope this helps, Best, Elly"

Annotated activities:
1. activity of Sh3glb2 [cell-based assay, immunodetection assay, over expression analysis, wide-field fluorescence microscopy: PMID 26776730]
   occurs in: postsynaptic endocytic zone (part of glutamatergic synapse (part of hippocampal formation)) [PMID 26776730]

Gene products: Sh3glb2